The pH-dependent Enzyme-responsive ProCarrier (ErPC) Family (TC 2.B.110)

Transporter Classification Database family. Class 2: Electrochemical Potential-driven Transporters; subclass 2.B: Nonribosomally synthesized porters.

The pH-dependent Enzyme-responsive ProCarrier (ErPC) Family

Kyu-Sung Jeong and co-workers reported enzyme-responsive procarriers 43a–d having pendant hydrophilic groups (see figure below) (Choi et al. 2016). The hydrophilic groups prevent membrane insertion. Enzyme-mediated hydrolysis of the hydrophilic appendage in situ enables membrane permeation and chloride transport (Fig. 28b). The enzyme activity is pH dependent. Procarrier 43a is hydrolyzed by porcine liver esterase at pH 7.4, while 43d is hydrolyzed by Aspergillus oryzae β-galactosidase at pH 5.5. Given the substrate- and enzyme-coupled pH dependence, the ion transport activity can be carefully tuned in these systems.

(a) Enzyme-catalyzed hydrolysis of hydrophilic appendages in procarriers 43a–d. (b) Mechanism of enzyme-mediated transmembrane chloride transport.